Regulon: Zur regulon
Species: Salmonella typhimurium LT2
Database: RegPrecise 3
Biological process: Zinc homeostasis
Effector: Zinc ion, (Zn2+)
Regulator family: FUR
Regulator locus tag: STM4241
Regulog: Zur - Enterobacteriales
Regulator type: Transcription factor
Regulation mode: repressor
Size: 7 genes in 5 operons
Method: comparative genomics reconstruction; positions are relative to the first gene's start codon

Regulated operons:
Operon znuC-znuB
  Site: GAAATGTGATATTATAACATTCT at -49 (score 6.7)
  znuC (STM1892.S): high-affinity zinc ABC transporter, ATP-binding protein
  znuB (STM1893): high-affinity zinc ABC transporter, membrane component
Operon znuA
  Site: AGAATGTTATAATATCACATTTC at -52 (score 6.6)
  znuA (STM1891): high-affinity zinc ABC transporter, substrate-binding protein
Operon rpmE2-rpmJ2
  Site: TTATTGTTATGTTATAACATAAT at -35 (score 5.8)
  rpmE2 (STM0469): 50S ribosomal protein L31 paralog
  rpmJ2 (STM0470): 50S ribosomal protein L36 paralog
Operon zinT
  Site: GCAATGTTATAATATAACAATCA at -54 (score 6.2)
  zinT (STM1263): zinc-binding protein
Operon pliG
  Site: TTATTGTTACAATATAACAATTA at -54 (score 5.9)
  pliG (STM2610): periplasmic lysozme inhibitor of g-type lysozyme
